Organism: Pseudomonas aeruginosa PAO1
Location: Extracellular
Specific function: catalytic activity

## Gene Ontology
Function: catalytic activity

Protein: probable epoxide hydrolase (PA2086)